MNXR167782: reaction in the MetaNetX namespace

Reaction: dodecanedioyl-CoA + A = AH2 + (2E)-dodecenedioyl-CoA
Not balanced or not checked.

The same reaction in each source database:
- Rhea 40303: dodecanedioyl-CoA + A = (2E)-dodecenedioyl-CoA + AH2
